L-glutamyl-tRNAGln (cpd27376) in ModelSEED biochemistry

formula C33H41N12O24P3R, charge -3; SMILES *OP(=O)([O-])OC[C@H]1O[C@@H](n2ccc(N)nc2=O)[C@H](O)[C@@H]1OP(=O)([O-])OC[C@H]1O[C@@H](n2ccc(N)nc2=O)[C@H](O)[C@@H]1OP(=O)([O-])OC[C@H]1O[C@@H](n2cnc3c(N)ncnc32)[C@H](OC(=O)[C@@H]([NH3+])CCC(=O)[O-])[C@@H]1O

Synonyms: an L-glutamyl-[tRNAGln]

MetaCyc L-glutamyl-tRNAGln

Formed in:
- ATP + L-Glutamate + GLN-tRNAs <=> PPi + AMP + H+ + L-glutamyl-tRNAGln (rxn25533)
Consumed in:
- H2O + ATP + L-Glutamine + L-glutamyl-tRNAGln <=> ADP + Phosphate + L-Glutamate + H+ + Charged-GLN-tRNAs (rxn19014, EC 6.3.5.7)
- ATP + L-glutamyl-tRNAGln <=> ADP + Glu-tRNA(Gln) (rxn57019)